MNXR100342: (S)-Glycerate exchange

Reaction: L-glyceric acid (MNXM147340) [side 1] = L-glyceric acid (MNXM147340) [side 2]
Mass and charge balanced. Transport between compartments.
Compounds:
- L-glyceric acid (MNXM147340; chebi:74324), C3H6O4, charge 0, SMILES O=C(O)[C@@H](O)CO

The same reaction in each source database:
- BiGG EX_glyc__S_e ((S)-Glycerate exchange): (S)-Glycerate [model boundary] = (S)-Glycerate [extracellular]
- BiGG GLYC_St (L-glycerate export): (S)-Glycerate [extracellular] = (S)-Glycerate [cytosol]
- VMH GLYC_St: (S)-Glycerate [cytosol] => (S)-Glycerate [extracellular]
